Organisms with evidence: Penicillium expansum, Chaetomium globosum
Source: MetaCyc
The source copy stores no step order; order and directions below are inferred from shared metabolites.

Reaction steps:
1. 3 S-adenosyl-L-methionine + acetyl-CoA + 8 malonyl-CoA + a soluble [acyl-carrier protein] + 9 NADPH + 14 H+ => an 8,10,16-trimethyl-3-oxooctadeca-4,8,12,14,16-pentaenoyl-[acp] + 3 S-adenosyl-L-homocysteine + 9 coenzyme A + 8 CO2 + 9 NADP+ + 7 H2O (EC 2.3.1.-)
   enzyme: enoyl reductase [Penicillium expansum], encoded by CheB (A8KND4)
   enzyme: enoyl reductase [Chaetomium globosum], encoded by CHGG_01240
   enzyme: prochaetoglobosin I synthetase [Penicillium expansum], encoded by CheA (A8KNE2)
   enzyme: prochaetoglobosin I synthetase [Chaetomium globosum], encoded by CHGG_01239
   follows step 2
2. an 8,10,16-trimethyl-3-oxooctadeca-4,8,12,14,16-pentaenoyl-[acp] + L-tryptophan + ATP + NADPH => prochaetoglobosin I + a soluble [acyl-carrier protein] + AMP + diphosphate + H2O + NADP+ (EC 6.3.2.-)
   enzyme: prochaetoglobosin I synthetase [Penicillium expansum], encoded by CheA (A8KNE2)
   enzyme: prochaetoglobosin I synthetase [Chaetomium globosum], encoded by CHGG_01239
3. prochaetoglobosin I + 2 oxygen + 2 reduced [NADPH-hemoprotein reductase] => cytoglobosin D + 2 oxidized [NADPH-hemoprotein reductase] + 2 H2O (EC 1.14.14.-)
   enzyme: prochaetoglobosin I monooxygenase [Chaetomium globosum], encoded by CHGG_01243
4. cytoglobosin D + a reduced [NADPH-hemoprotein reductase] + oxygen => chaetoglobosin J + an oxidized [NADPH-hemoprotein reductase] + 2 H2O (EC 1.14.19.-)
   enzyme: cytoglobosin D oxidase [Chaetomium globosum], encoded by CHGG_01242-2
5. chaetoglobosin J + oxygen + a reduced [NADPH-hemoprotein reductase] => chaetoglobosin A + an oxidized [NADPH-hemoprotein reductase] + H2O (EC 1.14.14.-)
   enzyme: chaetoglobosin J epoxidase, gene not recorded (protein cytochrome P450 dependent chaetoglobosin monooxygenase)
   enzyme: chaetoglobosin J monooxygenase [Chaetomium globosum], encoded by CHGG_01242-1
6. prochaetoglobosin I + oxygen + a reduced [NADPH-hemoprotein reductase] => prochaetoglobosin IV + an oxidized [NADPH-hemoprotein reductase] + H2O (EC 1.14.14.-)
   enzyme: prochaetoglobosin I epoxidase, gene not recorded (protein cytochrome P450 dependent chaetoglobosin monooxygenase)
   enzyme: prochaetoglobosin I oxygenase [Chaetomium globosum], encoded by CHGG_01242-1
   follows step 2
7. prochaetoglobosin IV + 2 oxygen + 2 reduced [NADPH-hemoprotein reductase] => 20-dihydro-chaetoglobosin A + 2 oxidized [NADPH-hemoprotein reductase] + 2 H2O (EC 1.14.14.-)
   enzyme: prochaetoglobosin IV monooxygenase [Chaetomium globosum], encoded by CHGG_01243
8. cytoglobosin D + oxygen + a reduced [NADPH-hemoprotein reductase] => 20-dihydro-chaetoglobosin A + an oxidized [NADPH-hemoprotein reductase] + H2O (EC 1.14.14.-)
   enzyme: cytoglobosin D epoxidase, gene not recorded (protein cytochrome P450 dependent chaetoglobosin monooxygenase)
   enzyme: cytoglobosin D epoxidase [Chaetomium globosum], encoded by CHGG_01242-1
   follows step 3
9. 20-dihydro-chaetoglobosin A + a reduced [NADPH-hemoprotein reductase] + oxygen => chaetoglobosin A + an oxidized [NADPH-hemoprotein reductase] + 2 H2O (EC 1.14.19.-)
   enzyme: 20-dihydro-chaetoglobosin A oxidase [Chaetomium globosum], encoded by CHGG_01242-2
   follows step 7

Genes (7): CheB, CHGG_01240, CheA, CHGG_01239, CHGG_01243, CHGG_01242-2, CHGG_01242-1

The pathway described above is: chaetoglobosin A biosynthesis

Identifier: PWY-7612
Pathway class: Alkaloid Biosynthesis
Expected taxonomic range: Fungi
